Category: Gastrointestinal Diseases
Organism: Homo sapiens
Source: DisGeNet, disease

Members (12):
- ABCC2, CCK, CHD8, CSF3, EDN1, GAST, KEAP1, MTHFR, MTR, MYLK, NFE2L2, POMC